Reaction: NADH (MNXM10) + H(+) (MNXM1) + O2 (MNXM735438) + monofluorobenzene (MNXM7534) = 4-Fluorocyclohexadiene-cis,cis-1,2-diol (MNXM6878) + NAD(+) (MNXM8)
Mass and charge balanced.
Compounds:
- NADH (MNXM10; chebi:57945), C21H27N7O14P2, charge -2, SMILES NC(=O)C1=CN([C@@H]2O[C@H](COP(=O)([O-])OP(=O)([O-])OC[C@H]3O[C@@H](N4C=NC5=C4N=CN=C5N)[C@H](O)[C@@H]3O)[C@@H](O)[C@H]2O)C=CC1
- H(+) (MNXM1; mnx:PROTON), H, charge 1, SMILES [H+]
- O2 (MNXM735438; chebi:15379), O2, charge 0, SMILES O=O
- monofluorobenzene (MNXM7534; chebi:5115), C6H5F, charge 0, SMILES FC1=CC=CC=C1
- 4-Fluorocyclohexadiene-cis,cis-1,2-diol (MNXM6878; chebi:80525), C6H7FO2, charge 0, SMILES O[C@@H]1C=C(F)C=C[C@@H]1O
- NAD(+) (MNXM8; chebi:57540), C21H26N7O14P2, charge -1, SMILES NC(=O)C1=CC=C[N+]([C@@H]2O[C@H](COP(=O)([O-])OP(=O)([O-])OC[C@H]3O[C@@H](N4C=NC5=C4N=CN=C5N)[C@H](O)[C@@H]3O)[C@@H](O)[C@H]2O)=C1

The same reaction in each source database:
- KEGG: Fluorobenzene + NADH + Oxygen + H+ <=> 4-Fluorocyclohexadiene-cis,cis-1,2-diol + NAD+
- ModelSEED: NADH + O2 + H+ + Fluorobenzene = NAD + 4-Fluorocyclohexadiene-cis,cis-1,2-diol

Names: R08103
EC numbers: 1.14.12.-
Source identifiers: KEGG R08103, ModelSEED rxn07892
MetaNetX MNXR111682
